Pathway: malonyl-CoA biosynthesis
Organism: Methylobacillus flagellatus (strain ATCC 51484 / DSM 6875 / VKM B-1610 / KT)

Class: Lipid metabolism

Sub-pathway: malonyl-CoA from acetyl-CoA
Step 1 of 1: Acetyl-coenzyme A carboxylase carboxyl transferase subunit beta, gene accD (Mfla_1696), UniProt Q1H0M3, EC 2.1.3.15
  N(6)-carboxybiotinyl-L-lysyl-[protein] + acetyl-CoA = N(6)-biotinyl-L-lysyl-[protein] + malonyl-CoA [RHEA:54728]
  Cofactors: Zn(2+)
  Location: Cytoplasm
  Evidence for the pathway: by sequence model
